inosine-5'-phosphate biosynthesis I
Organism: Saccharomyces cerevisiae S288C
Type: Gene Ontology causal activity model

Steps, upstream to downstream:
1. phosphoribosylaminoimidazole carboxylase activity, enabled by ADE2 [automatically integrated combinatorial: GO_REF:0000123]
   5-amino-1-(5-phosphonato-beta-D-ribosyl)imidazol-3-ium + carbon dioxide => hydron + 5-amino-1-(5-phosphonato-D-ribosyl)imidazole-4-carboxylate [GO_REF:0000123]
   occurs in: cytosol [GO_REF:0000123]
   part of: purine ribonucleotide biosynthetic process [GO_REF:0000123]
   provides input for step 2 (ADE1 phosphoribosylaminoimidazolesuccinocarboxamide synthase activity) [automatically integrated combinatorial: GO_REF:0000123]
2. phosphoribosylaminoimidazolesuccinocarboxamide synthase activity, enabled by ADE1 [automatically integrated combinatorial: GO_REF:0000123]
   L-aspartate(1-) + ATP(4-) + 5-amino-1-(5-phosphonato-D-ribosyl)imidazole-4-carboxylate => hydron + hydrogenphosphate + ADP(3-) + SAICAR(4-) [GO_REF:0000123]
   occurs in: cytosol [GO_REF:0000123]
   part of: purine ribonucleotide biosynthetic process [GO_REF:0000123]
   provides input for step 3 (ADE13 N6-(1,2-dicarboxyethyl)AMP AMP-lyase (fumarate-forming) activity) [automatically integrated combinatorial: GO_REF:0000123]
3. N6-(1,2-dicarboxyethyl)AMP AMP-lyase (fumarate-forming) activity, enabled by ADE13 [automatically integrated combinatorial: GO_REF:0000123]
   SAICAR(4-) => fumarate(2-) + 5-amino-1-(5-phospho-D-ribosyl)imidazole-4-carboxamide(2-) [GO_REF:0000123]
   occurs in: cytosol [GO_REF:0000123]
   part of: purine ribonucleotide biosynthetic process [GO_REF:0000123]
   provides input for step 5 (ADE16 phosphoribosylaminoimidazolecarboxamide formyltransferase activity) [automatically integrated combinatorial: GO_REF:0000123]; step 4 (ADE17 phosphoribosylaminoimidazolecarboxamide formyltransferase activity) [automatically integrated combinatorial: GO_REF:0000123]
4. phosphoribosylaminoimidazolecarboxamide formyltransferase activity, enabled by ADE17 [automatically integrated combinatorial: GO_REF:0000123]
   5-amino-1-(5-phospho-D-ribosyl)imidazole-4-carboxamide(2-) + 10-formyltetrahydrofolyl-(Glu)n polyanion => 5-formamido-1-(5-phospho-D-ribosyl)imidazole-4-carboxamide(2-) + tetrahydrofolate [GO_REF:0000123]
   occurs in: cytosol [GO_REF:0000123]
   part of: purine ribonucleotide biosynthetic process [GO_REF:0000123]
   provides input for step 7 (ADE16 IMP cyclohydrolase activity) [automatically integrated combinatorial: GO_REF:0000123]; step 6 (ADE17 IMP cyclohydrolase activity) [automatically integrated combinatorial: GO_REF:0000123]
5. phosphoribosylaminoimidazolecarboxamide formyltransferase activity, enabled by ADE16 [automatically integrated combinatorial: GO_REF:0000123]
   10-formyltetrahydrofolyl-(Glu)n polyanion + 5-amino-1-(5-phospho-D-ribosyl)imidazole-4-carboxamide(2-) => 5-formamido-1-(5-phospho-D-ribosyl)imidazole-4-carboxamide(2-) + tetrahydrofolate [GO_REF:0000123]
   occurs in: cytosol [GO_REF:0000123]
   part of: purine ribonucleotide biosynthetic process [GO_REF:0000123]
   provides input for step 7 (ADE16 IMP cyclohydrolase activity) [automatically integrated combinatorial: GO_REF:0000123]; step 6 (ADE17 IMP cyclohydrolase activity) [automatically integrated combinatorial: GO_REF:0000123]
6. IMP cyclohydrolase activity, enabled by ADE17 [automatically integrated combinatorial: GO_REF:0000123]
   5-formamido-1-(5-phospho-D-ribosyl)imidazole-4-carboxamide(2-) => water + IMP(2-) [GO_REF:0000123]
   occurs in: cytosol [GO_REF:0000123]
   part of: purine ribonucleotide biosynthetic process [GO_REF:0000123]
7. IMP cyclohydrolase activity, enabled by ADE16 [automatically integrated combinatorial: GO_REF:0000123]
   5-formamido-1-(5-phospho-D-ribosyl)imidazole-4-carboxamide(2-) => water + IMP(2-) [GO_REF:0000123]
   occurs in: cytosol [GO_REF:0000123]
   part of: purine ribonucleotide biosynthetic process [GO_REF:0000123]

Gene products: ADE1, ADE13, ADE16, ADE17, ADE2